MNXR151055: CTP:3-deoxy-D-glycero-D-galacto-non-2-ulopyranosonate cytidylyltransferase

Reaction: CTP (MNXM1103718) + 3-deoxy-D-glycero-beta-D-galacto-non-2-ulopyranosonate (MNXM730860) = diphosphate (MNXM11) + CMP-beta-3-deoxy-D-glycero-beta-D-galacto-non-2-ulopyranosonate (MNXM16753)
Mass and charge balanced.
Compounds:
- CTP (MNXM1103718; chebi:37563), C9H12N3O14P3, charge -4, SMILES NC1=NC(=O)N([C@@H]2O[C@H](COP(=O)([O-])OP(=O)([O-])OP(=O)([O-])[O-])[C@@H](O)[C@H]2O)C=C1
- 3-deoxy-D-glycero-beta-D-galacto-non-2-ulopyranosonate (MNXM730860; chebi:90988), C9H15O9, charge -1, SMILES O=C([O-])[C@]1(O)C[C@H](O)[C@@H](O)[C@H]([C@H](O)[C@H](O)CO)O1
- diphosphate (MNXM11; chebi:33019), HO7P2, charge -3, SMILES [H]OP(=O)([O-])OP(=O)([O-])[O-]
- CMP-beta-3-deoxy-D-glycero-beta-D-galacto-non-2-ulopyranosonate (MNXM16753; chebi:90989), C18H26N3O16P, charge -2, SMILES NC1=NC(=O)N([C@@H]2O[C@H](COP(=O)([O-])O[C@@]3(C(=O)[O-])C[C@H](O)[C@@H](O)[C@H]([C@H](O)[C@H](O)CO)O3)[C@@H](O)[C@H]2O)C=C1
EC numbers: 2.7.7.92 (3-deoxy-D-glycero-D-galacto-nononate cytidylyltransferase)

The same reaction in each source database:
- KEGG R11441 (CTP:3-deoxy-D-glycero-D-galacto-non-2-ulopyranosonate cytidylyltransferase): CTP + 3-Deoxy-D-glycero-D-galacto-non-2-ulopyranosonate <=> Diphosphate + CMP-3-deoxy-D-glycero-D-galacto-non-2-ulopyranosonate
- MetaCyc RXN-9993: 3-deoxy-D-glycero-D-galacto-non-2-ulopyranosonate + CTP => CMP-3-deoxy-D-glycero-D-galacto-non-2-ulopyranosonate + diphosphate
- Rhea 49220: 3-deoxy-D-glycero-beta-D-galacto-non-2-ulopyranosonate + CTP = CMP-beta-3-deoxy-D-glycero-beta-D-galacto-non-2-ulopyranosonate + diphosphate
- ModelSEED rxn25968 (RXN-9993.c): CTP + 2-keto-3-deoxy-D-glycero-D-galacto-nononate = PPi + H+ + CMP-2-keto-3-deoxy-D-glycero-D-galacto-nononate
- ModelSEED rxn25969 (RXN-9993.n): CTP + 2-keto-3-deoxy-D-glycero-D-galacto-nononate = PPi + H+ + CMP-2-keto-3-deoxy-D-glycero-D-galacto-nononate
